Formylphosphonate <=> Phosphonoformate
KEGG reaction R08866

Equation:
Formylphosphonate <=> Phosphonoformate

Compounds:
Phosphonoformate (C06456, CH3O5P)
Formylphosphonate (C17943, CH3O4P)

Substrate-product pairs:
Phosphonoformate / Formylphosphonate (RC02375)

Pathways:
Phosphonate and phosphinate metabolism (map00440)
Biosynthesis of secondary metabolites (map01110)

Orthologs:
aldehyde dehydrogenase (phpJ, K12907)

Comment:
putative aldehyde dehydrogenase
